Curated chemical-gene interactions, Comparative Toxicogenomics Database
Organism: Homo sapiens

The compound results in increased expression of mRNA:
- TRIM21 (PMID 9833039)

The compound results in increased expression of protein:
- TRIM21 (PMID 9833039)

Compound: Detergents (MeSH D003902)
